Organism: Rattus norvegicus
Source: miRTarBase
Content: experimentally tested microRNA to target interactions; genes are those of the organism named

Repressed targets with strong evidence (2):
- Ccnd1 (cyclin D1): Luciferase reporter assay; PMID 23447642
- Calu (calumenin): Luciferase reporter assay; PMID 23447642

microRNA: rno-miR-322-5p
